MNXR164089: reaction in the MetaNetX namespace

Reaction: acetyl-CoA + 3 malonyl-CoA + 3 H(+) + a holo acp domain within a [polyketide synthase] = 3 CO2 + orsellinoyl-[pks] + 4 CoA + H2O
Mass and charge balanced.
Compounds:
- acetyl-CoA (MNXM1104266; chebi:57288), C23H34N7O17P3S, charge -4, SMILES CC(=O)SCCNC(=O)CCNC(=O)[C@H](O)C(C)(C)COP(=O)([O-])OP(=O)([O-])OC[C@H]1O[C@@H](N2C=NC3=C2N=CN=C3N)[C@H](O)[C@@H]1OP(=O)([O-])[O-]
- malonyl-CoA (MNXM1106093; chebi:57384), C24H33N7O19P3S, charge -5, SMILES CC(C)(COP(=O)([O-])OP(=O)([O-])OC[C@H]1O[C@@H](N2C=NC3=C2N=CN=C3N)[C@H](O)[C@@H]1OP(=O)([O-])[O-])[C@@H](O)C(=O)NCCC(=O)NCCSC(=O)CC(=O)[O-]
- H(+) (MNXM1; mnx:PROTON), H, charge 1, SMILES [H+]
- a holo acp domain within a [polyketide synthase] (MNXM3339; metacycM:Polyketide-ACP-Proteins), C14H25N3O8PS*2, charge -1, SMILES [*]N[C@@H](COP(=O)([O-])OCC(C)(C)[C@@H](O)C(=O)NCCC(=O)NCCS)C([*])=O
- CO2 (MNXM13; chebi:16526), CO2, charge 0, SMILES O=C=O
- orsellinoyl-[pks] (MNXM1563194; metacycM:orsellinoyl-PKS), C22H31N3O11PS*2, charge -1, SMILES [*]N[C@@H](COP(=O)([O-])OCC(C)(C)[C@@H](O)C(=O)NCCC(=O)NCCSC(=O)C1=C(O)C=C(O)C=C1C)C([*])=O
- CoA (MNXM727276; chebi:57287), C21H32N7O16P3S, charge -4, SMILES CC(C)(COP(=O)([O-])OP(=O)([O-])OC[C@H]1O[C@@H](N2C=NC3=C2N=CN=C3N)[C@H](O)[C@@H]1OP(=O)([O-])[O-])[C@@H](O)C(=O)NCCC(=O)NCCS
- H2O (WATER; mnx:WATER), H2O, charge 0, SMILES [H]O[H]

The same reaction in each source database:
- MetaCyc RXN-18828: acetyl-CoA + 3 malonyl-CoA + 3 H+ + a holo acp domain within a [polyketide synthase] => orsellinoyl-[pks] + 4 coenzyme A + 3 CO2 + H2O
